Text mining of the figure suggests these Homo sapiens genes: TNF, FAS, BID, MCL1, BAX, CYCS, HTRA2, ENDOG, BIRC6, CAD, DIABLO

Caption: . Apoptosis signalling pathway: The second-ranked enriched canonical pathway identified in malignant CMTs.
Paper: Gene expression profiling of spontaneously occurring canine mammary tumours: Insight into gene networks and pathways linked to cancer pathogenesis. Shahid Hussain, et al. PLoS One. 2018;13(12):e0208656. PMC6281268, Fig 7
Pathway figure: Gene expression profiling of spontaneously occurring canine mammary tumours: Insight into gene networks and pathways linked to cancer pathogenesis
